Organism: Mus musculus
Source: CORUM
Purification: coimmunoprecipitation
Reference: PMID 12370315

Subunits (3):
- Maml2 (mastermind like transcriptional coactivator 2): Maml2 protein
- Notch3 (notch 3): Neurogenic locus notch homolog protein 3
- Rbpj (recombination signal binding protein for immunoglobulin kappa J region): Recombining binding protein suppressor of hairless

Complex: MAML2-RBP-Jkappa-Notch3 complex
Functions: regulation of RNA biosynthetic process; regulation of transcription, DNA-templated; DNA binding; Notch signaling pathway; nucleus
